NIBAN2 (family with sequence similarity 129, member B)
Signalling relations curated in SPIKE. Organism: Homo sapiens.

- Interacts with: ZNF512B (Y2H) [PMID 15231748]